Reaction: 1-Fluorocyclohexadiene-cis,cis-1,2-diol <=> Catechol + Hydrofluoric acid
KEGG reaction R08106

[Equation]
1-Fluorocyclohexadiene-cis,cis-1,2-diol <=> Catechol + Hydrofluoric acid

[Compounds]
* Catechol (C00090, C6H6O2)
* 1-Fluorocyclohexadiene-cis,cis-1,2-diol (C16484, C6H7FO2)
* Hydrofluoric acid (C16487, HF)

[Substrate-product pairs]
* Catechol / 1-Fluorocyclohexadiene-cis,cis-1,2-diol (RC01803)

[Pathways]
* Fluorobenzoate degradation (map00364)
* Microbial metabolism in diverse environments (map01120)

[Comment]
* nonenzymatic defluorination
